Increased, hippocampal hyperdepolarization leads to Increase, seizure
Key event relationship 1459, AOP-Wiki
Upstream event: Increased, hippocampal hyperdepolarization
Downstream event: Increase, seizure

Part of:
- Molecular events lead to epilepsy (AOP 215)